A drug group

[Class]
Neuropsychiatric agent
DG02030  Anesthetics
DG01675  Local anesthetic
DG01673  Amide type local anesthetic

Name of this drug group: Trimecaine
KEGG drug group DG01546

[Members]
D08640  Trimecaine (INN)
D08641  Trimecaine hydrochloride
